TAF1A
Type: protein
Organism: Homo sapiens
Identifier: Q15573
Protein name: TATA box-binding protein-associated factor RNA polymerase I subunit A

Targets:
TAF1A is a component of SAGA complex (complex). PMID 15970593
TAF1A is a component of SL1 complex (complex). PMID 30693017